Level of organisation: Cellular
Cell type: eukaryotic cell
Component: process plasma membrane organization (GO:0007009), action abnormal
Downstream events: Increase, Mitochondrial dysfunction

Name: narcosis
Key event 1259, AOP-Wiki

Part of:
- AOP from chemical insult to cell death (AOP 205, as molecular initiating event)